DSCAM-IT1 (Homo sapiens): relations recorded in Comparative Toxicogenomics Database

DSCAM-IT1 is affected by propofol [PMID 35238236].